GPR183
Organism: Homo sapiens
Protein name: G protein-coupled receptor 183

Ligands in cell-cell communication lists:
- 27-Hydroxycholesterol: listed by MEBOCOST, MetaLinksDB; metabolite receptor; metabolite activation
- 7alpha-Hydroxycholesterol: listed by MetaLinksDB; metabolite activation
- 7beta-Hydroxycholesterol: listed by MetaLinksDB; metabolite activation
- AMIGO1 (Amphoterin-induced protein 1): listed by NicheNet v1; predicted
- Farnesyl pyrophosphate: listed by MEBOCOST; metabolite receptor